MNXR113771: an aldopyranose:NADP+ 1-oxidoreductase

Reaction: Aldopyranose (MNXM146261) + NADP(+) (MNXM5) = Aldono-1,5-lactone (MNXM728419) + NADPH (MNXM738702)
Not balanced or not checked.
Compounds:
- Aldopyranose (MNXM146261; keggC:C20655)
- NADP(+) (MNXM5; chebi:58349), C21H25N7O17P3, charge -3, SMILES NC(=O)C1=CC=C[N+]([C@@H]2O[C@H](COP(=O)([O-])OP(=O)([O-])OC[C@H]3O[C@@H](N4C=NC5=C4N=CN=C5N)[C@H](OP(=O)([O-])[O-])[C@@H]3O)[C@@H](O)[C@H]2O)=C1
- Aldono-1,5-lactone (MNXM728419; keggC:C20616)
- NADPH (MNXM738702; chebi:57783), C21H26N7O17P3, charge -4, SMILES NC(=O)C1=CN([C@@H]2O[C@H](COP(=O)([O-])OP(=O)([O-])OC[C@H]3O[C@@H](N4C=NC5=C4N=CN=C5N)[C@H](OP(=O)([O-])[O-])[C@@H]3O)[C@@H](O)[C@H]2O)C=CC1
EC numbers: 1.1.1.359 (aldose 1-dehydrogenase [NAD(P)(+)])

The same reaction in each source database:
- KEGG R10429 (an aldopyranose:NADP+ 1-oxidoreductase): Aldopyranose + NADP+ <=> Aldono-1,5-lactone + NADPH + H+
